Class: G protein-coupled receptor

Ligands:
- aspartame (agonist; human; PMID 40339580)

Target: TAS1R2
Family: Taste 1 receptors
Genes: human TAS1R2; mouse Tas1r2